# ARF6 regulon

Organism: Arabidopsis thaliana
Source: ATRM (Arabidopsis Transcriptional Regulatory Map)

Activated targets (1):
- DAD1 (AT2G44810), alpha/beta-Hydrolases superfamily protein: PMID 20007966

Regulator gene: AT1G30330, auxin response factor 6
